HVJ-E-mediated cancer cell death.Notes: (A) HVJ-E-mediated apoptosis signaling in cancer cells with CASP8
Oncolytic Sendai virus-based virotherapy for cancer: recent advances. Kotaro Saga, et al. Oncolytic Virother. 2015;4:141-147. PMC4918391, F2

Schematic representation of HVJ-E-mediated cancer cell death.Notes: (A) HVJ-E-mediated apoptosis signaling in cancer cells with CASP8. RNA fragments, which are introduced by HVJ-E membrane fusion, are recognized by RIG-I, and the signaling induces the transcription of TRAIL and Noxa by the activation of IRF7 and IRF3 via the RIG-I/MAVS pathway. TRAIL activates CASP8 via TRAIL receptor binding, and Noxa activates CASP9 via Cyt-C release from mitochondria. Activation of CASP8 and CASP9 results in cancer cell apoptosis via the subsequent activation of CASP3. (B) HVJ-E-mediated necroptosis signaling in cancer cells without CASP8. HVJ-E membrane fusion elevates the cytoplasmic Ca2+ level, and Ca2+ induces the phosphorylation of CaMK II. CaMK-II-P phosphorylates RIP1, and RIP1-P induces cancer cell necroptosis by elevating the levels of intracellular ROS.Abbreviations: CaMK-II-P, phosphorylated CaMK II; CASP, caspase; Cyt-C, cytochrome-C; HVJ-E, ultraviolet-irradiated hemagglutinating virus of Japan; RIP1-P, phosphorylated RIP1; ROS, reactive oxygen species; TRIAL, TNF-related apoptosis-inducing ligand.

Candidate Homo sapiens genes, from OCR of the figure and alias matching: IRF7, IRF3, MAVS, CASP3, CASP9, CASP8
